microRNA: hsa-miR-1184
Species: Mus musculus
Database: miRTarBase
Content: experimentally tested microRNA to target interactions; genes are those of the organism named

Weak evidence from HITS-CLIP聽, PMID 24038734 (2):
Npepps Timp3
